MNXR206779: reaction in the MetaNetX namespace

Reaction: L-rhamnulose 1-phosphate (MNXM1104186) + H(+) (MNXM1) + ADP (MNXM40333) = ATP (MNXM3) + L-Rhamnulose (MNXM731756)
Mass and charge balanced.
Compounds:
- L-rhamnulose 1-phosphate (MNXM1104186; chebi:58313), C6H11O8P, charge -2, SMILES C[C@H](O)[C@H](O)[C@@H](O)C(=O)COP(=O)([O-])[O-]
- H(+) (MNXM1; mnx:PROTON), H, charge 1, SMILES [H+]
- ADP (MNXM40333; chebi:456216), C10H12N5O10P2, charge -3, SMILES NC1=NC=NC2=C1N=CN2[C@@H]1O[C@H](COP(=O)([O-])OP(=O)([O-])[O-])[C@@H](O)[C@H]1O
- ATP (MNXM3; chebi:30616), C10H12N5O13P3, charge -4, SMILES NC1=NC=NC2=C1N=CN2[C@@H]1O[C@H](COP(=O)([O-])OP(=O)([O-])OP(=O)([O-])[O-])[C@@H](O)[C@H]1O
- L-Rhamnulose (MNXM731756; hmdb:HMDB0010207), C6H12O5, charge 0, SMILES C[C@H]1O[C@](O)(CO)[C@@H](O)[C@@H]1O

The same reaction in each source database:
- VMH RMK: ATP + L-Rhamnulose => h + ADP + L-Rhamnulose 1-phosphate
